Reaction: 2 UDP (MNXM1102128) + 2 H(+) (MNXM1) + Xyloglucans-Xylose (MNXM741475) = 2 UDP-alpha-D-xylose (MNXM1363954) + GXGG-Xyloglucans (MNXM727170)
Mass and charge balanced.
Compounds:
- UDP (MNXM1102128; chebi:58223), C9H11N2O12P2, charge -3, SMILES O=C1C=CN([C@@H]2O[C@H](COP(=O)([O-])OP(=O)([O-])[O-])[C@@H](O)[C@H]2O)C(=O)N1
- H(+) (MNXM1; mnx:PROTON), H, charge 1, SMILES [H+]
- Xyloglucans-Xylose (MNXM741475; seedM:cpd28361), C39H64O33*2, charge 0, SMILES [*]O[C@@H]1O[C@H](CO)[C@@H](O[C@@H]2O[C@H](CO[C@H]3OC[C@@H](O)[C@H](O)[C@H]3O)[C@@H](O[C@@H]3O[C@H](CO[C@H]4OC[C@@H](O)[C@H](O)[C@H]4O)[C@@H](O[C@@H]4O[C@H](CO[C@H]5OC[C@@H](O)[C@H](O)[C@H]5O)[C@@H](O[*])[C@H](O)[C@H]4O)[C@H](O)[C@H]3O)[C@H](O)[C@H]2O)[C@H](O)[C@H]1O
- UDP-alpha-D-xylose (MNXM1363954; chebi:57632), C14H20N2O16P2, charge -2, SMILES O=C1C=CN([C@@H]2O[C@H](COP(=O)([O-])OP(=O)([O-])O[C@H]3OC[C@@H](O)[C@H](O)[C@H]3O)[C@@H](O)[C@H]2O)C(=O)N1
- GXGG-Xyloglucans (MNXM727170; seedM:cpd27130), C29H48O25*2, charge 0, SMILES [*]O[C@@H]1O[C@H](CO)[C@@H](O[C@@H]2O[C@H](CO)[C@@H](O[C@@H]3O[C@H](CO[C@H]4OC[C@@H](O)[C@H](O)[C@H]4O)[C@@H](O[C@@H]4O[C@H](CO)[C@@H](O[*])[C@H](O)[C@H]4O)[C@H](O)[C@H]3O)[C@H](O)[C@H]2O)[C@H](O)[C@H]1O

The same reaction in each source database:
- ModelSEED: 2 UDP-xylose + GXGG-Xyloglucans = 2 UDP + Xyloglucans-Xylose

Names: xyloglucan 6-xylosyltransferase; RXN-12415.c; UDP-D-xylose:xyloglucan 1,6-alpha-D-xylosyltransferase; UDP-D-xylose:xyloglucan 6-alpha-D-xylosyltransferase; uridine diphosphoxylose-xyloglucan 6alpha-xylosyltransferase; xyloglucan 6-alpha-D-xylosyltransferase
EC numbers: 2.4.2.39 (xyloglucan 6-xylosyltransferase)
Source identifiers: ModelSEED rxn22881
MetaNetX MNXR176408
